Operon: flxA
Organism: Escherichia coli K-12 MG1655
Source: RegulonDB 14.5
Location: 1646405-1646737, forward strand
Promoter sequences: the transcription start is the capital letter

Genes in order:
1. flxA (b1566): Qin prophage; PF14282 family protein FlxA

Transcription units:
- flxA, from promoter flxAp (sigma28), start -17 from flxA, sequence aacaattaatgacacaagaaatacgattaaagatttttttgtgcatgccgatagtgctttTttaaaaggagaaatctatgt; activated by Fis. Weak evidence, PMID 9358034.
